EC 1.12.98.1: coenzyme F420 hydrogenase (BRENDA) (part 1 of 2)
Synonyms: 8-hydroxy-5-deazaflavin-reactive hydrogenase, 8-hydroxy-5-deazaflavin-reducing hydrogenase, coenzyme F420-dependent hydrogenase, coenzyme F420-reducing dehydrogenase, deazaflavin-reducing hydrogenase, EC 1.12.99.1, F420-reducing hydrogenase, F420-reducing [NiFe] hydrogenase, F420-reducing [NiFe]-hydrogenase, FRH, FrhABG, hydrogen:(acceptor) oxidoreductase, Mbar_A0449, Mbar_A0450, Mbar_A0452, VhuD
BRENDA pathways: methanogenesis from CO2
KEGG pathways: Methane metabolism; Microbial metabolism in diverse environments
MetaCyc pathways: coenzyme B/coenzyme M regeneration I (methanophenazine-dependent)

Protein in Methanothermobacter thermautotrophicus: studied in [Jacobson 1982, Livingston 1987, Tachibana 1993, Braks 1994, de Poorter 2005]; strain delta H [Kojima 1983, Wackett 1987, Fox 1987, Sprott 1987]; frhA (P19496), frhB (P19499), frhG (P19498) (strain delta H) [Alex 1990]; amiloride-resistant mutant [Surin 2006]
Natural substrates and products in Methanothermobacter thermautotrophicus: H2 + coenzyme F420 -> reduced coenzyme F420 (enzyme of methanogenesis pathway) [Jacobson 1982, Kojima 1983, Wackett 1987, Fox 1987, Sprott 1987, Livingston 1987, Alex 1990, Tachibana 1993, Braks 1994]; H2 + coenzyme F420 -> reduced coenzyme F420 [de Poorter 2005]
Substrates and products in Methanothermobacter thermautotrophicus: H2 + coenzyme F0 -> reduced coenzyme F0 (F0 is 7,8-didemethyl-8-hydroxy-5-deazariboflavin) [Jacobson 1982]; H2 + coenzyme F420 -> reduced coenzyme F420 (F420 is 7,8-didemethyl-8-hydroxy-5-deazaflavin) [Jacobson 1982]; H2 + methyl viologen -> ? [Jacobson 1982, Livingston 1987, Braks 1994]; H2 + coenzyme F420 -> reduced coenzyme F420 [Kojima 1983, Wackett 1987, Fox 1987, Sprott 1987, Livingston 1987, Alex 1990, Tachibana 1993, Braks 1994]; H2 + coenzyme F0 -> reduced coenzyme F0 [Fox 1987, Tachibana 1993]; H2 + coenzyme F0 <=> reduced coenzyme F0 [Livingston 1987]; H2 + methyl viologen -> ? (binding site for methyl viologen different from F420 binding site) [Tachibana 1993]
Cofactors in Methanothermobacter thermautotrophicus: FAD (2.3 mol per mol 170000 Da unit) [Jacobson 1982]; FAD [Wackett 1987, Livingston 1987, Alex 1990]; FAD (0.8-0.9 mol per mol 115000 Da species, bound to gamma subunit) [Fox 1987]
Metals and ions in Methanothermobacter thermautotrophicus: Iron [Jacobson 1982, Kojima 1983, Wackett 1987, Sprott 1987]; sulfur [Jacobson 1982]; Nickel (Ni3+ found in aerobically purified inactive enzyme) [Kojima 1983]; Nickel [Wackett 1987, Sprott 1987, Livingston 1987, Alex 1990]; Iron (iron-sulfur cluster) [Fox 1987, Livingston 1987, Alex 1990]; sulfur (iron-sulfur cluster) [Fox 1987, Livingston 1987, Alex 1990]
Activators (+) in Methanothermobacter thermautotrophicus: Procion Blue HB (stimulates methyl viologen reduction) [Livingston 1987]
Inhibitors (-) in Methanothermobacter thermautotrophicus: CO (dead end inhibitor, competitive for H2, uncompetetitive versus F0) [Livingston 1987]; coenzyme F0 (substrate inhibition above 0.05 mM) [Livingston 1987]; Procion Blue HB (inhibits F0 reduction) [Livingston 1987]; reduced coenzyme F0 (noncompetitive product inhibition) [Livingston 1987]; methyl viologen (noncompetitive for F0) [Tachibana 1993]
Ki in Methanothermobacter thermautotrophicus: 0.087 mM for coenzyme F0 [Livingston 1987]
KM in Methanothermobacter thermautotrophicus: 0.002 mM for H2 (+ methyl viologen, pH 9) [Jacobson 1982]; 0.01 mM for H2 (+ coenzyme F0, pH 7.2) [Jacobson 1982]; 0.019 mM for coenzyme F420 (pH 7.2) [Jacobson 1982]; 0.034 mM for coenzyme F0 (pH 7.2) [Jacobson 1982]; 0.42 mM for methyl viologen (pH 9) [Jacobson 1982]; 0.012 mM for H2 [Livingston 1987]; 0.026 mM for coenzyme F0 [Livingston 1987]; 0.036 mM for coenzyme F420 [Livingston 1987]; 0.1 mM for reduced coenzyme F0 (anaerobic conditions) [Livingston 1987]; 1.5 mM for methyl viologen [Livingston 1987]
kcat in Methanothermobacter thermautotrophicus: 725 s-1 for methyl viologen (pH 7.2) [Jacobson 1982]; 725 s-1 for coenzyme F420 (pH 7.2) [Jacobson 1982]; 725 s-1 for coenzyme F0 (pH 7.2) [Jacobson 1982]; 4000 s-1 for methyl viologen (pH 9) [Jacobson 1982]; 2050 s-1 for coenzyme F420 [Livingston 1987]; 2250 s-1 for methyl viologen [Livingston 1987]; 2250 s-1 for coenzyme F0 (equal turnover in reverse reaction under anaerobic conditions) [Livingston 1987]
Specific activity in Methanothermobacter thermautotrophicus: 49 µmol/min/mg (purified enzyme, F0-linked activity) [Fox 1987]
Localisation in Methanothermobacter thermautotrophicus: membrane (associated to cytoplasmatic membrane and to inside-out membrane vesicles, attached to membrane by linker peptide of 10000-20000 Da) [Braks 1994]; membrane (membrane-associated protein) [Surin 2006]
Subunits in Methanothermobacter thermautotrophicus: multimer (alpha,beta,gamma 40000 + 31000 + 26000, SDS-PAGE, exact subunit composition not known, ratio 2:2:1 leading to MW 170000) [Jacobson 1982, Kojima 1983]; multimer (alpha,beta,gamma 8 * 47000 + 8 * 31000 + 8 * 26000, SDS-PAGE) [Wackett 1987, Fox 1987]; multimer (ratio alpha, beta, gamma postulated to be 1:1:1) [Fox 1987]; multimer (alpha,beta,gamma 45000 + 31000 + 28000, SDS-PAGE, exact subunit composition not known) [Sprott 1987]; multimer (alpha,beta,gamma,delta 44700 + 30700 + 25700 + 17600, calculated from DNA sequence, SDS-PAGE, delta subunit not visible in SDS-PAGE, exact subunit composition not known, function of delta subunit not known) [Alex 1990]; multimer (alpha,beta,gamma 48000 + 33000 + 27000, SDS-PAGE, exact subunit composition not known) [Braks 1994]
Molecular weight in Methanothermobacter thermautotrophicus: 500000 Da (native enzyme bigger than 500000) [Jacobson 1982]; 170000 Da [Kojima 1983]; 26000 Da (alpha,beta,gamma 8 * 47000 + 8 * 31000 + 8 * 26000, SDS-PAGE) [Wackett 1987, Fox 1987]; 31000 Da (alpha,beta,gamma 8 * 47000 + 8 * 31000 + 8 * 26000, SDS-PAGE) [Wackett 1987, Fox 1987]; 47000 Da (alpha,beta,gamma 8 * 47000 + 8 * 31000 + 8 * 26000, SDS-PAGE) [Wackett 1987, Fox 1987]; 115000 Da (smallest species with enzymatic activity, native SDS-PAGE) [Wackett 1987, Fox 1987]; 775000 Da (gel filtration) [Wackett 1987]; 800000 Da (electron microscopy, shadow casting experiments, ring-shape structure found) [Wackett 1987]; 800000 Da (gel filtration, native SDS-PAGE) [Fox 1987]; 960000 Da (gel filtration) [Sprott 1987]; 790000 Da (native SDS-PAGE, sucrose density centrifugation) [Braks 1994]; 670000 Da (membrane-associated protein complex, native PAGE) [Surin 2006]
pH optimum in Methanothermobacter thermautotrophicus: 6.5-7.5 (F420 reduction) [Fox 1987]; 11 (optimum pH for methyl viologen reduction above pH 11) [Fox 1987]
pH range in Methanothermobacter thermautotrophicus: 5-9 (F420 reduction) [Fox 1987]; 7-11 (increasing methyl viologen activity) [Fox 1987]
Storage in Methanothermobacter thermautotrophicus: -20°C, 1 year, inactive form maintains 70% of initial activity after reactivation [Fox 1987]; room temperature, activated enzyme loses 20% of inital activity within 24 h [Fox 1987]
Oxidation stability in Methanothermobacter thermautotrophicus: aerobic purification yields the stable but inactive enzyme, can be reactivated under reducing conditions [Fox 1987]
Cloning in Methanothermobacter thermautotrophicus: expressed in Escherichia coli [Alex 1990]
Purification in Methanothermobacter thermautotrophicus: partial [Jacobson 1982]; aerobic purification causes reversible inhibition with O2 [Fox 1987]
Names used in Methanothermobacter thermautotrophicus: coenzyme F420-reducing dehydrogenase [Surin 2006]

Protein in Methanosarcina barkeri: activity inducible by choice of substrate [Mukhopadhyay 1993]; frhB (P80490), frhA (P80489), frhG (P80491) (P80490: subunit beta, P80489: subunit alpha, P80491: subunit gamma) [Michel 1995, Fiebig 1989]; studied in [de Poorter 2005, Kulkarni 2009]
Natural substrates and products in Methanosarcina barkeri: H2 + coenzyme F420 -> reduced coenzyme F420 (enzyme of methanogenesis pathway) [Mukhopadhyay 1993]; H2 + oxidized coenzyme F420 -> reduced coenzyme F420 [Michel 1995, Fiebig 1989]; H2 + coenzyme F420 -> reduced coenzyme F420 [de Poorter 2005]; H2 + oxidized methyl viologen -> reduced methyl viologen [Fiebig 1989]
Substrates and products in Methanosarcina barkeri: H2 + coenzyme F420 -> reduced coenzyme F420 [Mukhopadhyay 1993]; H2 + oxidized benzyl viologen -> reduced benzyl viologen [Michel 1995]; H2 + oxidized coenzyme F0 -> reduced coenzyme F20 (cofactor F0 i.e. 7,8-didemethy1-8-hydroxy-S-deazaflavin) [Michel 1995]
Cofactors in Methanosarcina barkeri: FAD (1 mol of the 198000 Da enzyme form contains 2 mol of FAD) [Michel 1995]
Metals and ions in Methanosarcina barkeri: Iron (1 mol of the 198000 Da enzyme form contains 28-32 mol of non-heme iron) [Michel 1995]; KCl (increases activity, maximal activity at 250 mM) [Fiebig 1989]
Activators (+) in Methanosarcina barkeri: conditions for anaerobic reductive activation in the presence of hydrogen, 2-mercaptoethanol and KCl or methyl viologen yield maximal hydrogenase activity [Fiebig 1989]
KM in Methanosarcina barkeri: 0.003 mM for H2 (37°C, pH 7.2, cosubstrate: oxidized coenzyme F420) [Michel 1995]; 0.004 mM for H2 (37°C, pH 7.2, cosubstrate: oxidized methyl viologen) [Michel 1995]; 0.0033 mM for oxidized methyl viologen (37°C, pH 8.3) [Fiebig 1989]; 0.025 mM for oxidized coenzyme F420 (37°C, pH 7.5) [Fiebig 1989]
kcat in Methanosarcina barkeri: 353 s-1 for oxidized coenzyme F420 (37°C, pH 7.5) [Fiebig 1989]; 9226 s-1 for oxidized methyl viologen (37°C, pH 8.3) [Fiebig 1989]
kcat/KM in Methanosarcina barkeri: 25000 mM-1 s-1 for H2 (37°C, pH 7.2, cosubstrate: oxidized coenzyme F420) [Michel 1995]; 69000 mM-1 s-1 for H2 (37°C, pH 7.2, cosubstrate: oxidized methyl viologen) [Michel 1995]
Specific activity in Methanosarcina barkeri: 0.34 µmol/min/mg (growth with H2 and CO2, enzyme activity depends on growth substrate) [Mukhopadhyay 1993]; 0.437 µmol/min/mg (growth on methanol, enzyme activity depends on growth substrate) [Mukhopadhyay 1993]; 82.8 µmol/min/mg (37°C, pH 7.2, cosubstrate: oxidized coenzyme F420) [Michel 1995]; 11.5 µmol/min/mg (37°C, pH 7.5, substrate: oxidized coenzyme F420) [Fiebig 1989]
Function in Methanosarcina barkeri: malfunction (loss of F420H2 dehydrogenase, and therefore of the 420H2:heterodisulfide oxidoreductase system, does not measurably affect methanogenesis or growth in Methanosarcina barkeri) [Kulkarni 2009]; metabolism (the preferred electron transport chain involves production of hydrogen gas in the cytoplasm, which then diffuses out of the cell, where it is reoxidized with transfer of electrons into the energy-conserving electron transport chain. This hydrogen-cycling metabolism leads directly to production of a proton motive force that can be used by the cell for ATP synthesis) [Kulkarni 2009]
Localisation in Methanosarcina barkeri: cytoplasm [Kulkarni 2009]
Variants in Methanosarcina barkeri: Methanosarcina barkeri Delta fpo mutants: strain WWM85 Delta hpt::PmcrB-Phi C31int-attP, strain WWM86 Delta hpt::PmcrB-Phi C31int-attB, strain WWM71 Delta hpt::PmcrB-Phi C31int-attB, Delta fpoA-O Deletion of fpo by markerless exchange with pDK4 in WWM86, strain WWM123 Delta hpt::PmcrB-Phi C31int-attP, Delta fpoF Deletion of fpoF by markerless exchange with pDK13 in WWM85, strain WWM116 Delta hpt::PmcrB-Phi C31int-attP, Delta freAEGB Deletion of fre by markerless exchange with pGK6 in WWM85, strain WWM122 Delta hpt::PmcrB-Phi C31int-attB, Delta frhADGB::pac-hpt Deletion of frh with ApaI/NotI-digested pAMG81 in WWM86, strain WWM108 Delta hpt::PmcrB-Phi C31int-attB, Delta fpoA-O, Delta frhADGB::pac-hpt Deletion of frh with ApaI/NotI-digested pAMG81 in WWM71, strain WWM145 Delta hpt::PmcrB-Delta C31int-attP, Delta fpoF, Delta frhADGB::pac-hpt Deletion of frh with ApaI/NotI-digested pAMG81 in WWM123 [Kulkarni 2009]
Subunits in Methanosarcina barkeri: hexamer (2 * 48000 (alpha) + 2 * 33000 (beta) + 2 * 30000 (gamma)) [Michel 1995]; x * 8000 + x * 33000 + x * 30000, SDS-PAGE [Fiebig 1989]
Molecular weight in Methanosarcina barkeri: 30000 Da (2 * 48000 (alpha) + 2 * 33000 (beta) + 2 * 30000 (gamma)) [Michel 1995]; 33000 Da (2 * 48000 (alpha) + 2 * 33000 (beta) + 2 * 30000 (gamma)) [Michel 1995]; 48000 Da (2 * 48000 (alpha) + 2 * 33000 (beta) + 2 * 30000 (gamma)) [Michel 1995]; 198000 Da [Michel 1995]; 8000 Da (x * 8000 + x * 33000 + x * 30000, SDS-PAGE) [Fiebig 1989]; 30000 Da (x * 8000 + x * 33000 + x * 30000, SDS-PAGE) [Fiebig 1989]; 33000 Da (x * 8000 + x * 33000 + x * 30000, SDS-PAGE) [Fiebig 1989]; 198000 Da (non-denaturing PAGE, small enzyme form) [Fiebig 1989]; 845000 Da (non-denaturing PAGE, large enzyme form) [Fiebig 1989]
pH optimum in Methanosarcina barkeri: 6.5-7.25 (deazaflavin reducing activity) [Michel 1995]
pH range in Methanosarcina barkeri: 5.5-10 (the methylviologen-reducing activity increased with pH from pH 5.5-10) [Michel 1995]
Temperature optimum in Methanosarcina barkeri: 55 °C [Michel 1995]
pI in Methanosarcina barkeri: 5.3 (isoelectric focusing) [Michel 1995]
Oxidation stability in Methanosarcina barkeri: enzyme activity is unstable under reducing conditions [Fiebig 1989]
Cloning in Methanosarcina barkeri: expression in Escherichia coli [Kulkarni 2009]
Names used in Methanosarcina barkeri: 8-hydroxy-5-deazaflavin-reactive hydrogenase [Michel 1995]; F420-reducing hydrogenase [Michel 1995, Kulkarni 2009, Fiebig 1989]; Mbar_A0449 (subunit beta) [Michel 1995, Fiebig 1989]; Mbar_A0450 (subunit gamma) [Michel 1995, Fiebig 1989]; Mbar_A0452 (subunit alpha) [Michel 1995, Fiebig 1989]

Protein in Methanobacterium formicicum: studied in [Jin 1983, Nelson 1984, Baron 1987, Baron 1989a, Baron 1989b]
Natural substrates and products in Methanobacterium formicicum: H2 + coenzyme F420 -> reduced coenzyme F420 (enzyme of methanogenesis pathway) [Jin 1983, Nelson 1984, Baron 1987, Baron 1989a]; H2 + coenzyme F420 <=> reduced coenzyme F420 (enzyme of methanogenesis pathway) [Baron 1989b]
Substrates and products in Methanobacterium formicicum: H2 + coenzyme F420 -> reduced coenzyme F420 [Jin 1983, Nelson 1984, Baron 1987, Baron 1989a]; H2 + methyl viologen -> ? [Jin 1983, Baron 1987, Baron 1989b]; H2 + coenzyme F0 -> reduced coenzyme F0 [Baron 1989b]; H2 + coenzyme F420 <=> reduced coenzyme F420 [Baron 1989b]; H2 + FAD <=> H+ + FADH2 [Baron 1989b]; reduces different flavins [Baron 1989b]
Cofactors in Methanobacterium formicicum: FAD (bound to protein, depleted by hydrophobic interaction chromatography) [Nelson 1984, Baron 1987]; no activity with FMN after FAD depletion [Nelson 1984, Baron 1989b]; FAD (FAD depleted enzyme reduces methyl viologen but not F420) [Baron 1987, Baron 1989b]; FAD (1 mol per mol 109000 Da species) [Baron 1989b]
Metals and ions in Methanobacterium formicicum: Iron [Nelson 1984, Baron 1989b]; Nickel [Nelson 1984, Baron 1989b]; selenium (no selenium detected) [Baron 1989b]
Activators (+) in Methanobacterium formicicum: ammonium sulfate (improves reactivation of enzyme with FAD after FAD depletion) [Nelson 1984]; FAD (restores activity after depletion of FAD in hydrophobic interaction chromatography) [Nelson 1984, Baron 1987]; FAD (reactivation without added FAD restores only methyl viologen-dependent activity, no activity with F420) [Baron 1989b]; KCl (0.8 M activate F420-linked activity more than 10fold, slight inhibition of methyl viologen linked activity) [Baron 1989b]
KM in Methanobacterium formicicum: 0.037 mM for coenzyme F420 [Baron 1989b]; 0.08 mM for coenzyme F0 [Baron 1989b]; 0.087 mM for FAD [Baron 1989b]; 1.56 mM for methyl viologen [Baron 1989b]
Specific activity in Methanobacterium formicicum: 0.0026 µmol/min/mg (methyl viologen-linked activity) [Jin 1983]; 0.032 µmol/min/mg (F420-linked activity) [Jin 1983]; 1.24 µmol/min/mg (F420-linked activity) [Nelson 1984]; 63.2 µmol/min/mg (methyl viologen-linked activity) [Nelson 1984]; 97.6 µmol/min/mg (purified enzyme with F420) [Baron 1989b]; 98.6 µmol/min/mg (purified enzyme with F0) [Baron 1989b]; 172 µmol/min/mg (purified enzyme with methyl viologen) [Baron 1989b]
Localisation in Methanobacterium formicicum: membrane (associated) [Baron 1987, Baron 1989a]
Subunits in Methanobacterium formicicum: multimer (alpha,beta,gamma 42600 + 23500 + 35000, SDS-PAGE, exact subunit composition not known) [Jin 1983]; multimer (alpha,beta,gamma 43600 + 36700 + 28000, SDS-PAGE, exact subunit composition not known, ratio 1:1:1 postulated) [Baron 1989b]
Molecular weight in Methanobacterium formicicum: 150000 Da (gel filtration) [Jin 1983]; 380000 Da (gel filtration) [Jin 1983]; 600000 Da (gel filtration) [Jin 1983]; 170000 Da (gel filtration) [Nelson 1984]; 790000 Da (biggest enzyme species, aggregate) [Baron 1987]; 102000 Da (smallest active species, gel filtration) [Baron 1989b]; 109000 Da (gel filtration) [Baron 1989b]
pH optimum in Methanobacterium formicicum: 7-7.5 [Baron 1989b]
pH range in Methanobacterium formicicum: 5.5-9.5 [Baron 1989b]; 5.5-8 (reverse reaction) [Baron 1989b]
Temperature optimum in Methanobacterium formicicum: 55 °C [Baron 1989b]
Thermal stability in Methanobacterium formicicum: 5 °C (reactivated enzyme stable) [Jin 1983]; 25-30 °C (reactivated enzyme unstable) [Jin 1983]
Stability in Methanobacterium formicicum: 0.03 mM FAD stabilizes enzyme [Baron 1987]
Storage in Methanobacterium formicicum: 4°C, 4 weeks, 25% loss of activity towards F420, 97% loss of activity towards methyl viologen [Jin 1983]
Oxidation stability in Methanobacterium formicicum: more stable under aerobic conditions, reversible loss of activity with oxygen can be restored with dithionite [Jin 1983]; purified enzyme requires reductive reactivation before assay, reactivation possible with H2 or glucose and glucose oxidase [Baron 1989b]

Protein in Methanococcus voltae: studied in [Muth 1987, Livingston 1987, Muth 1988, Bingemann 2000]
Natural substrates and products in Methanococcus voltae: H2 + coenzyme F420 -> reduced coenzyme F420 (enzyme of methanogenesis pathway) [Muth 1987, Livingston 1987, Muth 1988, Bingemann 2000]
Substrates and products in Methanococcus voltae: H2 + coenzyme F420 -> reduced coenzyme F420 [Muth 1987, Livingston 1987, Muth 1988, Bingemann 2000]; H2 + methyl viologen -> ? (binding site for methyl viologen different from F420 binding site as determined by blocking of binding site with antibodies against native enzyme) [Muth 1987]; H2 + methyl viologen -> ? [Livingston 1987]; H2 + benzyl viologen -> ? [Bingemann 2000]
Cofactors in Methanococcus voltae: FAD (1 mol FAD per mol 105000 Da species) [Muth 1987]; FAD [Livingston 1987]
Metals and ions in Methanococcus voltae: Iron [Muth 1987]; Nickel [Muth 1987, Livingston 1987]; Iron (iron-sulfur cluster) [Livingston 1987, Bingemann 2000]; sulfur (iron-sulfur cluster) [Livingston 1987, Bingemann 2000]
KM in Methanococcus voltae: 0.016 mM for coenzyme F420 [Muth 1987]; 1.2 mM for methyl viologen [Muth 1987]
kcat in Methanococcus voltae: 17.5 s-1 for coenzyme F420 [Muth 1987]
Specific activity in Methanococcus voltae: 10 µmol/min/mg (purified enzyme, F420-linked activity) [Muth 1987]; 50 µmol/min/mg (purified enzyme, methyl viologen-linked activity) [Muth 1987]; 28 µmol/min/mg (C205P mutant enzyme with F420) [Bingemann 2000]; 345 µmol/min/mg (native enzyme with benzyl viologen) [Bingemann 2000]; 364 µmol/min/mg (native enzyme with F420) [Bingemann 2000]; 540 µmol/min/mg (C205P mutant enzyme with benzyl viologen) [Bingemann 2000]
Localisation in Methanococcus voltae: soluble [Muth 1987]; membrane (associated) [Muth 1988]
Variants in Methanococcus voltae: C205P (no effect on benzyl viologen reduction, 10 fold decrease in F420 reduction, wild type enzyme contains 3[4Fe-4S], mutant enzyme contains 1[3Fe-4S]) [Bingemann 2000]
Subunits in Methanococcus voltae: multimer (alpha,beta,gamma,delta 55000 + 45000 + 37000 + 27000, SDS-PAGE, exact subunit composition not known, function of delta subunit not known) [Muth 1987]
Molecular weight in Methanococcus voltae: 105000 Da (smallest active species, gel filtration, sucrose density centrifugation) [Muth 1987]; 745000 Da (gel filtration, sucrose density centrifugation) [Muth 1987]
pH optimum in Methanococcus voltae: 7 (F420 reduction) [Muth 1987]; 7.5 (methyl viologen reduction) [Muth 1987]
Temperature optimum in Methanococcus voltae: 37 °C [Muth 1987]
Thermal stability in Methanococcus voltae: 65 °C (methyl viologen-reducing activity heat resistent up to 65°C, F420-reducing activity 75% inactivated at 65°C) [Muth 1987]
Stability in Methanococcus voltae: FAD stabilizes F420-linked activity against heat inactivation, generally stabilizing [Muth 1987]

Protein in Thermococcus onnurineus: TON_1559 (B6YTV8), TON_1560 (B6YTV9), TON_1561 (B6YTW0) (TON_1559 (B6YTV8), TON_1560 (B6YTV9), TON_1561 (B6YTW0): Frh subunits A, B, and C; TON_1559 (B6YTV8), TON_1560 (B6YTV9), TON_1561 (B6YTW0): B6YTV8: alpha subunit, B6YTV9: gamma subunit, B6YTW0: beta subunit, B6YTW1: sulfur carrier protein FdhD) [Jung 2020]
Natural substrates and products in Thermococcus onnurineus: H2 + oxidized coenzyme F420 -> reduced coenzyme F420 [Jung 2020]; H2 + thioredoxin -> reduced thioredoxin (the frhAGB-encoded hydrogenase can transfer electrons derived from oxidation of H2 to a protein target by direct contact without the involvement of an electron carrier) [Jung 2020]
Substrates and products in Thermococcus onnurineus: the endogenous frhAGB-encoded hydrogenase does not exhibit F420-reducing activity [Jung 2020]; oxidized methyl viologen + H2 -> reduced methyl viologen + H+ [Jung 2020]
Cofactors in Thermococcus onnurineus: FAD (prosthetic group) [Jung 2020]; Fe-S center (the beta-subunit (FrhG) contains three [4Fe-4S] clusters, while the gamma-subunit (FrhB) has one [4Fe-4S] cluster) [Jung 2020]; the alpha-subunit (FrhA) contains a binuclear [Ni-Fe] center [Jung 2020]
Metals and ions in Thermococcus onnurineus: Fe2+ (the alpha-subunit (FrhA) contains a binuclear [Ni-Fe] center, the beta-subunit (FrhG) contains three [4Fe-4S] clusters, while the gamma-subunit (FrhB) has one [4Fe-4S] cluster) [Jung 2020]; Ni2+ (the alpha-subunit (FrhA) contains a binuclear [Ni-Fe] center) [Jung 2020]
Function in Thermococcus onnurineus: evolution (the F420-binding motif of the frhB-encoded subunit is not well conserved) [Jung 2020]; metabolism (electrons derived from H2 oxidation by the frhAGB-encoded hydrogenase are transferred to thioredoxin reductase (TrxR) and reduce Pdo, a redox partner of TrxR. Interaction and electron transfer are observed between TrxR and the heterodimeric hydrogenase complex (FrhAG) as well as the heterotrimeric complex (FrhAGB). Functionality of the frhAGB-encoded hydrogenase utilizing a protein as an electron acceptor) [Jung 2020]; metabolism (in general, F420-reducing hydrogenases (Frh) are key enzymes in the hydrogenotrophic methanogenesis pathway in methanogens, providing reduced F420, which serves as an electron donor in the methylene-H4MPT dehydrogenase and the methylene-H4MPT reductase reactions. Redox cascade from the frhAGB-encoded hydrogenase to Pdo via TrxR) [Jung 2020]; thioredoxin reductase (EC 1.8.1.9) TrxR might interact with the FrhA or FrhG subunit in the absence of the FrhB subunit [Jung 2020]; physiological function (in the hyperthermophilic archaeon Thermococcus onnurineus strain NA1, the frhAGB-encoded hydrogenase, a homologue of the F420-reducing hydrogenase of methanogens, interacts with thioredoxin reductase (TrxR EC 1.8.1.9). Electrons derived from H2 oxidation by the frhAGB-encoded hydrogenase are transferred to TrxR and reduced Pdo, a redox partner of TrxR. Interaction and electron transfer are observed between TrxR and the heterodimeric hydrogenase complex (FrhAG) as well as the heterotrimeric complex (FrhAGB). Hydrogen-dependent reduction of TrxR is 7fold less efficient than when NADPH is the electron donor. TrxR can use H2 as an electron donor with the aid of the frhAGB-encoded hydrogenase as well as NAD(P)H in Thermococcus onnurineus strain NA. The frhAGB-encoded hydrogenase can transfer electrons derived from oxidation of H2 to a protein target by direct contact without the involvement of an electron carrier, which is distinct from the mechanism of its homologues, F420-reducing hydrogenases of methanogens. F420-reducing hydrogenase (Frh) is a key enzyme in the hydrogenotrophic methanogenesis pathway in methanogens, providing reduced F420, which serves as an electron donor in the methylene-H4MPT dehydrogenase and the methylene-H4MPT reductase reactions) [Jung 2020]; physiological function (key enzyme in the hydrogenotrophic methanogenesis pathway in methanogens, providing reduced F420, which serves as an electron donor in the methylene-tetrahydromethanopterin dehydrogenase and the methylene-tetrahydromethanopterin reductase reactions) [Jung 2020]
Subunits in Thermococcus onnurineus: heterotrimer (alphabetagamma, 1 * 43000, alpha-subunit, + 1 * 30000, beta-subunit, + 1 * 25000, gamma-subunit, SDS-PAGE) [Jung 2020]; enzyme peptide fingerprinting using matrix-assisted laser desorption ionization-time of flight tandem mass spectrometry (MALDI-TOF MS/MS) analysis [Jung 2020]; the Frh enzymes are encoded by the frhAGB genes and are heterotrimers composed of an alpha-subunit (FrhA) with a binuclear [Ni-Fe] center, a beta-subunit (FrhG) with three [4Fe-4S] clusters, and a gamma-subunit (FrhB) with one [4Fe-4S] cluster and one flavin adenine dinucleotide (FAD) as a prosthetic group [Jung 2020]
Cloning in Thermococcus onnurineus: genes TON_1559 to TON_1561 or frhAGB gene cluster, DNA and amino acid sequence determination and analysis, recombinant expression as Strep-tagged proteins in Escherichia coli [Jung 2020]
Purification in Thermococcus onnurineus: recombinant Strep-tagged enzyme subunits from Escherichia coli by affinity chromatography [Jung 2020]
Names used in Thermococcus onnurineus: F420-reducing hydrogenase [Jung 2020]; FrhABC [Jung 2020]; frhAGB-encoded hydrogenase [Jung 2020]; TON_1559 [Jung 2020]; TON_1560 [Jung 2020]; TON_1561 [Jung 2020]

References:
[Mukhopadhyay 1993] Mukhopadhyay, B.; Purwantini, E.; Daniels, L. Effect of methanogenic substrates on coenzyme f420-dependent N5,N10-methylene-H4MPT dehydrogenase, N5,N10-methenyl-H4MPT cyclohydrolase and F420-reducing hydrogenase activities in Methanosarcina barkeri (1993), Arch. Microbiol., 159, 141-146.
[Jacobson 1982] Jacobson, F.S.; Daniels, L.; Fox, J.A.; Walsh, C.T.; Orme-Johnson, W.H. Purification and properties of an 8-hydroxy-5-deazaflavin-reducing hydrogenase from Methanobacterium thermoautotrophicum (1982), J. Biol. Chem., 257, 3385-3388.
[Kojima 1983] Kojima, N.; Fox, J.A.; Hausinger, R.P.; Daniels, L.; Orme-Johnson, W.H.; Walsh, C. Paramagnetic centers in the nickel-containig, deazaflavin-reducing hydrogenase from Methanobacterium thermoautotrophicum (1983), Proc. Natl. Acad. Sci. USA, 80, 378-382.
[Jin 1983] Jin, S.L.C.; Blanchard, D.K.; Chen, J.S. Two hydrogenases with distinct electron-carrier specificity and subunit composition in Methanobacterium formicicum (1983), Biochim. Biophys. Acta, 748, 8-20.
[Nelson 1984] Nelson, M.J.K.; Brown, D.P.; Ferry, J.G. FAD requirement for the reduction of coenzyme F420 by hydrogenase from Methanobacterium formicicum (1984), Biochem. Biophys. Res. Commun., 120, 775-781.
[Wackett 1987] Wackett, L.P.; Hartwieg, E.A.; King, J.A.; Orme-Johnson, W.H.; Walsh, C.T. Electron microscopy of nickel-containing methanogenic enzymes: methyl reductase and F420-reducing hydrogenase (1987), J. Bacteriol., 169, 718-727.
[Baron 1987] Baron, S.F.; Brown, D.P.; Ferry, J.G. Locations of the hydrogenases of Methanobacterium formicicum after subcellular fractionation of cell extract (1987), J. Bacteriol., 169, 3823-3825.
[Fox 1987] Fox, J.A.; Livingston, D.J.; Orme-Johnson, W.H.; Walsh, C.T. 8-Hydroxy-5-deazaflavin-reducing hydrogenase from Methanobacterium thermoautotrophicum: 1. Purification and characterization (1987), Biochemistry, 26, 4219-4227.
[Sprott 1987] Sprott, G.D.; Shaw, K.M.; Beveridge, T.J. Properties of the particulate enzyme F420-reducing hydrogenase isolated from Methanospirillum hungatei (1987), Can. J. Microbiol., 33, 896-904.
[Muth 1987] Muth, E.; Mörschel, E.; Klein, A. Purification and characterization of an 8-hydroxy-5-deazaflavin-reducing hydrogenase from the archaebacterium Methanococcus voltae (1987), Eur. J. Biochem., 169, 571-577.
[Livingston 1987] Livingston, D.J.; Fox, J.A.; Orme-Johnson, W.H.; Walsh, C.T. 8-Hydroxy-5-deazaflavin-reducing hydrogenase from Methanobacterium thermoautotrophicum: 2. Kinetic and hydrogen-transfer studies (1987), Biochemistry, 26, 4228-4237.
[Muth 1988] Muth, E. Localization of the F420-reducing hydrogenase in Methanococcus voltae cells by immuno-gold technique (1988), Arch. Microbiol., 150, 205-207.
[Baron 1989a] Baron, S.F.; Williams, D.S.; May, H.D.; Patel, P.S.; Aldrich, H.C.; Ferry, J.G. Immunogold localization of coenzyme F420-reducing format dehydrogenase and coenzyme F420-reducing hydrogenase in Methanobacterium formicicum (1989), Arch. Microbiol., 151, 307-313.
[Baron 1989b] Baron, S.F.; Ferry, J.G. Purification and properties of the membrane-associated coenzyme F420-reducing hydrogenase from Methanobacterium formicicum (1989), J. Bacteriol., 171, 3846-3853.
[Alex 1990] Alex, L.A.; Reeve, J.N.; Orme-Johnson, W.H.; Walsh, C.T. Cloning, sequence determination, and expression of the genes encoding the subunits of the nickel-containing 8-hydroxy-5-deazaflavin reducing hydrogenase from Methanobacterium thermoautotrophicum delta H (1990), Biochemistry, 29, 7237-7244.
[Tachibana 1993] Tachibana, A.; Tanaka, T.; Taniguchi, M.; Oi, S. Some properties of F420-reducing hydrogenase of Methanobacterium thermoformicicum strain SF-4 (1993), Biosci. Biotechnol. Biochem., 57, 156-157.
[Braks 1994] Braks, I.J.; Hoppert, M.; Roge, S.; Mayer, F. Structural aspects and immunolocalization of the F420-reducing and non-F420-reducing hydrogenases from Methanobacterium thermoautotrophicum Marburg (1994), J. Bacteriol., 176, 7677-7687.
[Michel 1995] Michel, R.; Massanz, C.; Kostka, S.; Richter, M.; Fiebig, K. Biochemical characterization of the 8-hydroxy-5-deazaflavin-reactive hydrogenase from Methanosarcina barkeri Fusaro (1995), Eur. J. Biochem., 233, 727-735.
[Bingemann 2000] Bingemann, R.; Klein, A. Conversion of the central [4Fe-4S] cluster into a [3Fe-4S] cluster leads to reduced hydrogen-uptake activity of the F420-reducing hydrogenase of Methanococcus voltae (2000), Eur. J. Biochem., 267, 6612-6618.
[de Poorter 2005] de Poorter, L.M.; Geerts, W.J.; Keltjens, J.T. Hydrogen concentrations in methane-forming cells probed by the ratios of reduced and oxidized coenzyme F420 (2005), Microbiology, 151, 1697-1705.
[Surin 2006] Surin, S.; Cubonova, L.; Majernik, A.I.; Smigan, P. Amiloride resistance in the methanoarcheon Methanothermobacter thermoautotrophicus: characterization of membrane-associated proteins (2006), Folia Microbiol. (Praha), 51, 313-316.
[Kulkarni 2009] Kulkarni, G.; Kridelbaugh, D.; Guss, A.; Metcalf, W. Hydrogen is a preferred intermediate in the energy-conserving electron transport chain of Methanosarcina barkeri (2009), Proc. Natl. Acad. Sci. USA, 106, 15915-15920.
[Fiebig 1989] Fiebig, K.; Friedrich, B. Purification of the F420-reducing hydrogenase from Methanosarcina barkeri (strain Fusaro) (1989), Eur. J. Biochem., 184, 79-88.
[Jung 2020] Jung, H.-C.; Lim , J.K.; Yang, T.-J.; Kang, S.G.; Lee, H.S. Direct electron transfer between the frhAGB-encoded hydrogenase and thioredoxin reductase in the nonmethanogenic archaeon Thermococcus onnurineus NA1 (2020), Appl. Environ. Microbiol., 86, e02630-19 .